Reaction: Mannose 1-phosphate + Glyceric acid 1,3-biphosphate = Mannose 1,6-bisphosphate + (2R)-3-phosphoglycerate
Not balanced or not checked.
Compounds:
- Mannose 1-phosphate (MNXM1100133; sabiorkM:30870)
- Glyceric acid 1,3-biphosphate (MNXM1364465; chebi:89363), C3H8O10P2, charge 0, SMILES O=C(OP(=O)(O)O)C(O)COP(=O)(O)O
- Mannose 1,6-bisphosphate (MNXM168294; sabiorkM:28115)
- (2R)-3-phosphoglycerate (MNXM727604; chebi:58272), C3H4O7P, charge -3, SMILES O=C([O-])[C@H](O)COP(=O)([O-])[O-]

The same reaction in each source database:
- SABIO-RK: Glycerate 1,3-bisphosphate + Mannose 1-phosphate = Glycerate 3-phosphate + Mannose 1,6-bisphosphate

Names: glucose-1,6-bisphosphate synthase
EC numbers: 2.7.1.106 (glucose-1,6-bisphosphate synthase)
Source identifiers: SABIO-RK 14924
MetaNetX MNXR172730
